mannitol-1-phosphate 5-dehydrogenase (Mannitol-1-phosphate 5-dehydrogenase, mtlD, UniProt P09424)

Organism: Escherichia coli K-12
EC: 1.1.1.17

Reactions catalysed
Fructose 6-phosphate + NADH + Hydrogen Ion <=> NAD + Mannitol 1-phosphate

Reactions it takes part in
mannitol-1-phosphate dehydrogenase, NAD-dependent => mannitol-1-phosphate 5-dehydrogenase